Reaction class: C2b-C4a:X+*-*+O4a:C2c-C6a; C2c-C6a:X+X+*+*-*+*+O6a+O6a:C2b-C4a
KEGG reaction class RC03011 (atom-type changes at the reaction centre, the different atoms and the matched atoms)

## Substrate-product pairs
  Glyoxylate / Trichloroethene

## Reactions
  Trichloroethene + Oxygen + H2O + NADH + H+ <=> Glyoxylate + 3 Hydrochloric acid + NAD+ (R09151)
